MNXR151297: reaction in the MetaNetX namespace

Reaction: a reduced flavin + O2 + 1-deoxycapsidiol = an oxidized flavin + capsidiol + H2O
Not balanced or not checked.
Compounds:
- a reduced flavin (MNXM728238; chebi:62787), C12H11N4O2*, charge 0, SMILES [*]N1C2=CC(C)=C(C)C=C2NC2=C1NC(=O)NC2=O
- O2 (MNXM735438; chebi:15379), O2, charge 0, SMILES O=O
- 1-deoxycapsidiol (MNXM9611; chebi:72638), C15H24O, charge 0, SMILES C=C(C)[C@@H]1CC=C2CC[C@@H](O)[C@@H](C)[C@@]2(C)C1
- an oxidized flavin (MNXM729100; chebi:60531), C12H8N4O2*, charge -1, SMILES [*]N1C2=CC(C)=C(C)C=C2N=C2C(=O)[N-]C(=O)N=C21
- capsidiol (MNXM733415; chebi:28283), C15H24O2, charge 0, SMILES C=C(C)[C@@H]1CC=C2[C@H](O)C[C@@H](O)[C@@H](C)[C@@]2(C)C1
- H2O (WATER; mnx:WATER), H2O, charge 0, SMILES [H]O[H]

The same reaction in each source database:
- MetaCyc RXN-4804: 1-deoxycapsidiol + dioxygen + a reduced [NADPH-hemoprotein reductase] => capsidiol + H2O + an oxidized [NADPH-hemoprotein reductase]
